DEAH-box helicases
Organism: Homo sapiens
Source: HGNC, mainclass

Members (21):
- BRIP1, DDX11, DHX15, DHX16, DHX29, DHX30, DHX32, DHX33, DHX34, DHX35, DHX36, DHX37, DHX38, DHX40, DHX57, DHX58, DHX8, DHX9, ERCC2, FANCM, RTEL1